Possible Homo sapiens genes, matched automatically to the figure's text: TNF, TNFRSF1A, MAP2K4, MAP2K7, MAP2K3, MAP2K6, MAP2K1, MAP2K2, CRK, MAPK14, MAPK1, AIMP2, GRAP2, AHSA1, POLDIP2, MAPK11, MAPK12, MAPK13, MAPK3, MAPK8, MAPK9, MAPK10, EPHB2, NFKB1, RELA, SYT1, GORASP1, WNK1, CD40, ARHGEF7, ASCC1, H3P40, NFKBIA, RPS6KA5, PPARA, PPARD, PPARG, CHUK, IKBKB, IKBKG, IKBKE, TBK1

Caption: GRα/PPARα controlled points of interference with the TNF signaling pathway. Graphical abstract demonstrating activated GRα/PPARα efficiently inhibits TNF-driven gene expression in A549 cells primarily by interfering with the phosphorylation status of MSK1. Signaling components of the NF-κB pathway that have been studied in the manuscript are shown in non-gray colors. GR, Glucocorticoid Receptor α; IKK, IκB kinase, MAPK, Mitogen-activated protein kinase; MKK, MAP kinase kinase; PPAR, peroxisome proliferator activated receptor α; TNF, tumor necrosis factor; TNFR, TNF receptor.
Paper: Mechanisms Underlying the Functional Cooperation Between PPARα and GRα to Attenuate Inflammatory Responses. Nadia Bougarne, et al. Front Immunol. 2019;10:1769. PMC6695567, F9
Pathway figure: GRA/PPARA controlled points of interference with the TNF signaling pathway
